Ozone (part 9 of 32)
Mus musculus, Comparative Toxicogenomics Database, MeSH D010126

- [Air Pollutants results in increased abundance of [Ozone co-treated with Soot]] which results in increased expression of DMRT2 mRNA (PMID 34911549)
- [Air Pollutants results in increased abundance of Ozone] which results in decreased expression of DMRTB1 mRNA (PMID 27106289)
- [Air Pollutants results in increased abundance of Ozone] which results in increased expression of DMXL2 mRNA (PMID 27106289)
- [Air Pollutants results in increased abundance of [Ozone co-treated with Soot]] which results in increased expression of DNA2 mRNA (PMID 34911549)
- [Air Pollutants results in increased abundance of [Ozone co-treated with Soot]] which results in increased expression of DNAAF1 mRNA (PMID 34911549)
- [Air Pollutants results in increased abundance of [Ozone co-treated with Soot]] which results in increased expression of DNAAF10 mRNA (PMID 34911549)
- [Air Pollutants results in increased abundance of [Ozone co-treated with Soot]] which results in increased expression of DNAAF2 mRNA (PMID 34911549)
- [Air Pollutants results in increased abundance of [Ozone co-treated with Soot]] which results in increased expression of DNAAF4 mRNA (PMID 34911549)
- [Air Pollutants results in increased abundance of Ozone] which results in increased expression of DNAAF6 mRNA (PMID 34911549)
- [Air Pollutants results in increased abundance of Ozone] which results in decreased expression of DNAH2 mRNA (PMID 34911549)
- [Air Pollutants results in increased abundance of Ozone] which results in decreased expression of DNAH6 mRNA (PMID 34911549)
- [Air Pollutants results in increased abundance of [Ozone co-treated with Soot]] which results in increased expression of DNAI2 mRNA (PMID 34911549)
- [Air Pollutants results in increased abundance of [Ozone co-treated with Soot]] which results in increased expression of DNAI4 mRNA (PMID 34911549)
- [Air Pollutants results in increased abundance of [Ozone co-treated with Soot]] which results in increased expression of DNAJB13 mRNA (PMID 34911549)
- [Air Pollutants results in increased abundance of [Ozone co-treated with Soot]] which results in decreased expression of DNAJB5 mRNA (PMID 34911549)
- [Air Pollutants results in increased abundance of [Ozone co-treated with Soot]] which results in increased expression of DNAJC15 mRNA (PMID 34911549)
- [Air Pollutants results in increased abundance of [Ozone co-treated with Soot]] which results in increased expression of DNAJC2 mRNA (PMID 34911549)
- [Air Pollutants results in increased abundance of Ozone] which results in decreased expression of DNAJC28 mRNA (PMID 27106289)
- [Air Pollutants results in increased abundance of [Ozone co-treated with Soot]] which results in increased expression of DNAJC9 mRNA (PMID 34911549)
- [Air Pollutants results in increased abundance of [Ozone co-treated with Soot]] which results in increased expression of DNALI1 mRNA (PMID 34911549)
- [Air Pollutants results in increased abundance of [Ozone co-treated with Soot]] which results in decreased expression of DNASE1L2 mRNA (PMID 34911549)
- [Air Pollutants results in increased abundance of Ozone] which results in decreased expression of DNASE1L3 mRNA (PMID 34911549)
- 3-(4-t-butylphenyl)-N-(2,3-dihydrobenzo(b)(1,4)dioxin-6-yl)acrylamide inhibits the reaction [Ozone results in increased expression of DNM1L protein] (PMID 35928613)
- A 967079 inhibits the reaction [Ozone results in increased expression of DNM1L protein] (PMID 35928613)
- [Air Pollutants results in increased abundance of Ozone] which results in decreased expression of DNM3 mRNA (PMID 27106289)
- [Air Pollutants results in increased abundance of [Ozone co-treated with Soot]] which results in increased expression of DNMT1 mRNA (PMID 34911549)
- [Air Pollutants results in increased abundance of Ozone] which results in increased expression of DNMT1 mRNA (PMID 34911549)
- [Air Pollutants results in increased abundance of Ozone] which results in increased expression of DNPEP mRNA (PMID 34911549)
- [Air Pollutants results in increased abundance of [Ozone co-treated with Soot]] which results in increased expression of DNPH1 mRNA (PMID 34911549)
- [Air Pollutants results in increased abundance of Ozone] which results in increased expression of DNPH1 mRNA (PMID 34911549)
- [Air Pollutants results in increased abundance of Ozone] which results in increased expression of DOC2B mRNA (PMID 34911549)
- pyrazolanthrone inhibits the reaction [Ozone results in increased expression of DOC2B mRNA] (PMID 17460151)
- [Air Pollutants results in increased abundance of Ozone] which results in decreased expression of DOC2G mRNA (PMID 34911549)
- [Air Pollutants results in increased abundance of [Ozone co-treated with Soot]] which results in decreased expression of DOCK10 mRNA (PMID 34911549)
- [Air Pollutants results in increased abundance of [Ozone co-treated with Soot]] which results in decreased expression of DOCK11 mRNA (PMID 34911549)
- [Air Pollutants results in increased abundance of [Ozone co-treated with Soot]] which results in decreased expression of DOCK2 mRNA (PMID 34911549)
- [Air Pollutants results in increased abundance of [Ozone co-treated with Soot]] which results in decreased expression of DOCK4 mRNA (PMID 34911549)
- [Air Pollutants results in increased abundance of Ozone] which results in decreased expression of DOCK4 mRNA (PMID 27106289)
- [Air Pollutants results in increased abundance of [Ozone co-treated with Soot]] which results in decreased expression of DOCK9 mRNA (PMID 34911549)
- [Air Pollutants results in increased abundance of Ozone] which results in decreased expression of DOCK9 mRNA (PMID 27106289)
- [Air Pollutants results in increased abundance of Ozone] which results in increased expression of DONSON mRNA (PMID 34911549)
- [Air Pollutants results in increased abundance of Ozone] which results in increased expression of DOPEY2 mRNA (PMID 27106289)
- [Air Pollutants results in increased abundance of [Ozone co-treated with Soot]] which results in decreased expression of DPEP1 mRNA (PMID 34911549)
- [Air Pollutants results in increased abundance of Ozone] which results in decreased expression of DPEP1 mRNA (PMID 34911549)
- [Air Pollutants results in increased abundance of [Ozone co-treated with Soot]] which results in increased expression of DPF1 mRNA (PMID 34911549)
- [Air Pollutants results in increased abundance of [Ozone co-treated with Soot]] which results in decreased expression of DPF2 mRNA (PMID 34911549)
- [Air Pollutants results in increased abundance of [Ozone co-treated with Soot]] which results in decreased expression of DPP4 mRNA (PMID 34911549)
- [Air Pollutants results in increased abundance of [Ozone co-treated with Soot]] which results in decreased expression of DPP6 mRNA (PMID 34911549)
- [Air Pollutants results in increased abundance of [Ozone co-treated with Soot]] which results in increased expression of DPP9 mRNA (PMID 34911549)
- [Air Pollutants results in increased abundance of Ozone] which results in increased expression of DPP9 mRNA (PMID 34911549)
- [Air Pollutants results in increased abundance of [Ozone co-treated with Soot]] which results in decreased expression of DPT mRNA (PMID 34911549)
- [Air Pollutants results in increased abundance of Ozone] which results in decreased expression of DPT mRNA (PMID 34911549)
- [Air Pollutants results in increased abundance of [Ozone co-treated with Soot]] which results in increased expression of DPY19L2 mRNA (PMID 34911549)
- [Air Pollutants results in increased abundance of Ozone] which results in increased expression of DPY19L2 mRNA (PMID 34911549)
- [Air Pollutants results in increased abundance of [Ozone co-treated with Soot]] which results in decreased expression of DPYD mRNA (PMID 34911549)
- [Air Pollutants results in increased abundance of [Ozone co-treated with Soot]] which results in decreased expression of DPYSL2 mRNA (PMID 34911549)
- [Air Pollutants results in increased abundance of [Ozone co-treated with Soot]] which results in decreased expression of DPYSL5 mRNA (PMID 34911549)
- [Air Pollutants results in increased abundance of Ozone] which results in decreased expression of DPYSL5 mRNA (PMID 34911549)
- [Air Pollutants results in increased abundance of Ozone] which results in decreased expression of DRD4 mRNA (PMID 27106289)
- [Air Pollutants results in increased abundance of [Ozone co-treated with Soot]] which results in increased expression of DSCC1 mRNA (PMID 34911549)
- [Air Pollutants results in increased abundance of Ozone] which results in increased expression of DSCC1 mRNA (PMID 27106289, 34911549)
- [NOTCH3 gene mutant form affects the susceptibility to Ozone] which results in increased expression of DSCC1 mRNA (PMID 25658374)
- [Air Pollutants results in increased abundance of Ozone] which results in increased expression of DSG1B mRNA (PMID 27106289)
- [Air Pollutants results in increased abundance of [Ozone co-treated with Soot]] which results in increased expression of DSN1 mRNA (PMID 34911549)
- [Air Pollutants results in increased abundance of Ozone] which results in increased expression of DSN1 mRNA (PMID 34911549)
- [Air Pollutants results in increased abundance of [Ozone co-treated with Soot]] which results in decreased expression of DST mRNA (PMID 34911549)
- [Air Pollutants results in increased abundance of [Ozone co-treated with Soot]] which results in increased expression of DTL mRNA (PMID 34911549)
- [Air Pollutants results in increased abundance of Ozone] which results in increased expression of DTL mRNA (PMID 27106289, 34911549)
- [NOTCH3 gene mutant form affects the susceptibility to Ozone] which results in increased expression of DTL mRNA (PMID 25658374)
- [Air Pollutants results in increased abundance of [Ozone co-treated with Soot]] which results in increased expression of DTNB mRNA (PMID 34911549)
- [Air Pollutants results in increased abundance of [Ozone co-treated with Soot]] which results in increased expression of DTYMK mRNA (PMID 34911549)
- [Air Pollutants results in increased abundance of [Ozone co-treated with Soot]] which results in increased expression of DUOX2 mRNA (PMID 34911549)
- [Air Pollutants results in increased abundance of Ozone] which results in increased expression of DUOX2 mRNA (PMID 34911549)
- [Air Pollutants results in increased abundance of [Ozone co-treated with Soot]] which results in decreased expression of DUSP1 mRNA (PMID 34911549)
- [Air Pollutants results in increased abundance of Ozone] promotes the reaction [Ovalbumin results in decreased expression of DUSP1 protein] (PMID 24188200)
- [Air Pollutants results in increased abundance of Ozone] which results in decreased expression of DUSP1 mRNA (PMID 34911549)
- Ozone promotes the reaction [Ovalbumin results in increased expression of DUSP1 mRNA] (PMID 25287866)
- SB 239063 inhibits the reaction [[Air Pollutants results in increased abundance of Ozone] promotes the reaction [Ovalbumin results in decreased expression of DUSP1 protein]] (PMID 24188200)
- [Air Pollutants results in increased abundance of [Ozone co-treated with Soot]] which results in decreased expression of DUSP11 mRNA (PMID 34911549)
- [Air Pollutants results in increased abundance of Ozone] which results in increased expression of DUSP13B mRNA (PMID 27106289)
- [Air Pollutants results in increased abundance of [Ozone co-treated with Soot]] which results in decreased expression of DUSP2 mRNA (PMID 34911549)
- [Air Pollutants results in increased abundance of Ozone] which results in decreased expression of DUSP2 mRNA (PMID 34911549)
- [Air Pollutants results in increased abundance of Ozone] which results in decreased expression of DUSP23 mRNA (PMID 34911549)
- [Air Pollutants results in increased abundance of Ozone] which results in decreased expression of DUSP26 mRNA (PMID 27106289)
- [Air Pollutants results in increased abundance of Ozone] which results in decreased expression of DUSP28 mRNA (PMID 34911549)
- [Air Pollutants results in increased abundance of [Ozone co-treated with Soot]] which results in decreased expression of DUSP3 mRNA (PMID 34911549)
- [Air Pollutants results in increased abundance of Ozone] which results in decreased expression of DUSP3 mRNA (PMID 27106289)
- [Air Pollutants results in increased abundance of [Ozone co-treated with Soot]] which results in decreased expression of DUSP8 mRNA (PMID 34911549)
- [Air Pollutants results in increased abundance of Ozone] which results in decreased expression of DUSP8 mRNA (PMID 34911549)
- [Air Pollutants results in increased abundance of [Ozone co-treated with Soot]] which results in increased expression of DUT mRNA (PMID 34911549)
- [Air Pollutants results in increased abundance of Ozone] which results in increased expression of DUT mRNA (PMID 34911549)
- [Air Pollutants results in increased abundance of [Ozone co-treated with Soot]] which results in increased expression of DYNC2H1 mRNA (PMID 34911549)
- [Air Pollutants results in increased abundance of [Ozone co-treated with Soot]] which results in increased expression of DYNLRB2 mRNA (PMID 34911549)
- [Air Pollutants results in increased abundance of [Ozone co-treated with Soot]] which results in increased expression of DYNLT1F mRNA (PMID 34911549)
- [Air Pollutants results in increased abundance of [Ozone co-treated with Soot]] which results in increased expression of DYNLT2B mRNA (PMID 34911549)
- [Air Pollutants results in increased abundance of [Ozone co-treated with Soot]] which results in decreased expression of DYRK2 mRNA (PMID 34911549)
- [Air Pollutants results in increased abundance of [Ozone co-treated with Soot]] which results in increased expression of DYRK3 mRNA (PMID 34911549)
- [Air Pollutants results in increased abundance of [Ozone co-treated with Soot]] which results in decreased expression of DZANK1 mRNA (PMID 34911549)
- [Air Pollutants results in increased abundance of [Ozone co-treated with Soot]] which results in increased expression of DZIP3 mRNA (PMID 34911549)
- [Air Pollutants results in increased abundance of [Ozone co-treated with Soot]] which results in increased expression of E2F1 mRNA (PMID 34911549)
- [Air Pollutants results in increased abundance of Ozone] which results in increased expression of E2F1 mRNA (PMID 34911549)
- [Air Pollutants results in increased abundance of [Ozone co-treated with Soot]] which results in increased expression of E2F3 mRNA (PMID 34911549)
- [Air Pollutants results in increased abundance of Ozone] which results in increased expression of E2F3 mRNA (PMID 34911549)
- [Air Pollutants results in increased abundance of [Ozone co-treated with Soot]] which results in increased expression of E2F7 mRNA (PMID 34911549)
- [Air Pollutants results in increased abundance of Ozone] which results in increased expression of E2F7 mRNA (PMID 27106289, 34911549)
- [NOTCH3 gene mutant form affects the susceptibility to Ozone] which affects the expression of E2F7 mRNA (PMID 25658374)
- [Air Pollutants results in increased abundance of [Ozone co-treated with Soot]] which results in increased expression of E2F8 mRNA (PMID 34911549)
- [Air Pollutants results in increased abundance of Ozone] which results in increased expression of E2F8 mRNA (PMID 27106289, 34911549)
- [Air Pollutants results in increased abundance of [Ozone co-treated with Soot]] which results in decreased expression of EAR1 mRNA (PMID 34911549)
- [Air Pollutants results in increased abundance of Ozone] which results in decreased expression of EAR1 mRNA (PMID 24381131, 34911549)
- [Air Pollutants results in increased abundance of [Ozone co-treated with Soot]] which results in decreased expression of EAR2 mRNA (PMID 34911549)
- [Air Pollutants results in increased abundance of Ozone] which results in decreased expression of EAR2 mRNA (PMID 24381131)
- [Air Pollutants results in increased abundance of Ozone] which results in decreased expression of EAR3 mRNA (PMID 24381131)
- [Air Pollutants results in increased abundance of [Ozone co-treated with Soot]] which results in increased expression of EAR6 mRNA (PMID 34911549)
- [Air Pollutants results in increased abundance of Ozone] which results in increased expression of EAR6 mRNA (PMID 34911549)
- [Air Pollutants results in increased abundance of [Ozone co-treated with Soot]] which results in decreased expression of EBF1 mRNA (PMID 34911549)
- [Air Pollutants results in increased abundance of Ozone] which results in decreased expression of EBF1 mRNA (PMID 34911549)
- [Air Pollutants results in increased abundance of [Ozone co-treated with Soot]] which results in decreased expression of EBF3 mRNA (PMID 34911549)
- [Air Pollutants results in increased abundance of Ozone] which results in increased expression of EBF3 mRNA (PMID 27106289)
- [Air Pollutants results in increased abundance of [Ozone co-treated with Soot]] which results in decreased expression of EBF4 mRNA (PMID 34911549)
- [Air Pollutants results in increased abundance of Ozone] which results in decreased expression of EBF4 mRNA (PMID 34911549)
- [Air Pollutants results in increased abundance of Ozone] which results in decreased expression of EBI3 mRNA (PMID 34911549)
- [Air Pollutants results in increased abundance of [Ozone co-treated with Soot]] which results in increased expression of EBP mRNA (PMID 34911549)
- [Air Pollutants results in increased abundance of Ozone] which results in increased expression of ECE2 mRNA (PMID 34911549)
- [Air Pollutants results in increased abundance of Ozone] which results in decreased expression of ECM1 mRNA (PMID 34911549)
- [Air Pollutants results in increased abundance of [Ozone co-treated with Soot]] which results in decreased expression of ECM2 mRNA (PMID 34911549)
- [Air Pollutants results in increased abundance of Ozone] which results in decreased expression of ECM2 mRNA (PMID 27106289, 34911549)
- [NOTCH4 gene mutant form affects the susceptibility to Ozone] which affects the expression of ECM2 mRNA (PMID 25658374)
- [Air Pollutants results in increased abundance of [Ozone co-treated with Soot]] which results in increased expression of ECT2 mRNA (PMID 34911549)
- [Air Pollutants results in increased abundance of Ozone] which results in increased expression of ECT2 mRNA (PMID 24381131, 27106289, 34911549)
- [NOTCH3 gene mutant form affects the susceptibility to Ozone] which affects the expression of ECT2 mRNA (PMID 25658374)
- TTPA protein affects the reaction [Ozone results in increased expression of ECT2 mRNA] (PMID 19555225)
- [Air Pollutants results in increased abundance of Ozone] which results in decreased expression of ECT2L mRNA (PMID 34911549)
- [Air Pollutants results in increased abundance of [Ozone co-treated with Soot]] which results in decreased expression of EDA2R mRNA (PMID 34911549)
- [Air Pollutants results in increased abundance of [Ozone co-treated with Soot]] which results in decreased expression of EDARADD mRNA (PMID 34911549)
- [Air Pollutants results in increased abundance of [Ozone co-treated with Soot]] which results in decreased expression of EDC3 mRNA (PMID 34911549)
- [Air Pollutants results in increased abundance of [Ozone co-treated with Soot]] which results in decreased expression of EDIL3 mRNA (PMID 34911549)
- [Air Pollutants results in increased abundance of Ozone] which results in decreased expression of EDIL3 mRNA (PMID 27106289)
- [Air Pollutants results in increased abundance of [Ozone co-treated with Soot]] which results in decreased expression of EDN1 mRNA (PMID 34911549)
- [Air Pollutants results in increased abundance of [Ozone co-treated with Soot]] which results in decreased expression of EDNRA mRNA (PMID 34911549)
- [Air Pollutants results in increased abundance of [Ozone co-treated with Soot]] which results in decreased expression of EDNRB mRNA (PMID 34911549)
- [Air Pollutants results in increased abundance of Ozone] which results in decreased expression of EDNRB mRNA (PMID 27106289, 34911549)
- [Air Pollutants results in increased abundance of Ozone] which results in increased expression of EEA1 mRNA (PMID 27106289)
- [Air Pollutants results in increased abundance of [Ozone co-treated with Soot]] which results in increased expression of EED mRNA (PMID 34911549)
- [Air Pollutants results in increased abundance of Ozone] which results in increased expression of EED mRNA (PMID 34911549)
- [Air Pollutants results in increased abundance of [Ozone co-treated with Soot]] which results in increased expression of EEF1E1 mRNA (PMID 34911549)
- [Air Pollutants results in increased abundance of [Ozone co-treated with Soot]] which results in increased expression of EFCAB10 mRNA (PMID 34911549)
- [Air Pollutants results in increased abundance of [Ozone co-treated with Soot]] which results in increased expression of EFCAB11 mRNA (PMID 34911549)
- [Air Pollutants results in increased abundance of Ozone] which results in increased expression of EFCAB11 mRNA (PMID 34911549)
- [Air Pollutants results in increased abundance of [Ozone co-treated with Soot]] which results in decreased expression of EFCAB2 mRNA (PMID 34911549)
- [Air Pollutants results in increased abundance of Ozone] which results in decreased expression of EFCAB2 mRNA (PMID 34911549)
- [Air Pollutants results in increased abundance of [Ozone co-treated with Soot]] which results in decreased expression of EFCC1 mRNA (PMID 34911549)
- [Air Pollutants results in increased abundance of Ozone] which results in decreased expression of EFCC1 mRNA (PMID 34911549)
- [Air Pollutants results in increased abundance of Ozone] which results in decreased expression of EFEMP1 mRNA (PMID 34911549)
- [Air Pollutants results in increased abundance of [Ozone co-treated with Soot]] which results in increased expression of EFHC1 mRNA (PMID 34911549)
- [Air Pollutants results in increased abundance of [Ozone co-treated with Soot]] which results in increased expression of EFHC2 mRNA (PMID 34911549)
- [Air Pollutants results in increased abundance of Ozone] which results in increased expression of EFNA3 mRNA (PMID 34911549)
- [Air Pollutants results in increased abundance of [Ozone co-treated with Soot]] which results in increased expression of EFNA4 mRNA (PMID 34911549)
- [Air Pollutants results in increased abundance of Ozone] which results in increased expression of EFNA4 mRNA (PMID 34911549)
- [Air Pollutants results in increased abundance of [Ozone co-treated with Soot]] which results in decreased expression of EFNB1 mRNA (PMID 34911549)
- [Air Pollutants results in increased abundance of Ozone] which results in decreased expression of EFNB1 mRNA (PMID 34911549)
- [Air Pollutants results in increased abundance of [Ozone co-treated with Soot]] which results in decreased expression of EFNB2 mRNA (PMID 34911549)
- [Air Pollutants results in increased abundance of Ozone] which results in decreased expression of EFNB2 mRNA (PMID 34911549)
- [Air Pollutants results in increased abundance of [Ozone co-treated with Soot]] which results in increased expression of EFTUD2 mRNA (PMID 34911549)
- [Air Pollutants results in increased abundance of [Ozone co-treated with Soot]] which results in increased expression of EGFL6 mRNA (PMID 34911549)
- [Air Pollutants results in increased abundance of Ozone] which results in increased expression of EGFL6 mRNA (PMID 34911549)
- [Air Pollutants results in increased abundance of [Ozone co-treated with Soot]] which results in decreased expression of EGFL7 mRNA (PMID 34911549)
- [Air Pollutants results in increased abundance of Ozone] which results in decreased expression of EGFL7 mRNA (PMID 34911549)
- [Air Pollutants results in increased abundance of [Ozone co-treated with Soot]] which results in decreased expression of EGFLAM mRNA (PMID 34911549)
- 4-((3-bromophenyl)amino)-6,7-dimethoxyquinazoline inhibits the reaction [Ozone results in increased phosphorylation of EGFR protein] (PMID 26464147)
- [Air Pollutants results in increased abundance of [Ozone co-treated with Soot]] which results in decreased expression of EGFR mRNA (PMID 34911549)
- [Air Pollutants results in increased abundance of Ozone] which results in increased expression of EGR2 mRNA (PMID 34911549)
- TTPA protein affects the reaction [Ozone results in increased expression of EGR2 mRNA] (PMID 19555225)
- [Air Pollutants results in increased abundance of [Ozone co-treated with Soot]] which results in decreased expression of EHD3 mRNA (PMID 34911549)
- [Air Pollutants results in increased abundance of [Ozone co-treated with Soot]] which results in decreased expression of EHD4 mRNA (PMID 34911549)
- [Air Pollutants results in increased abundance of Ozone] which results in decreased expression of EHD4 mRNA (PMID 34911549)
- [Air Pollutants results in increased abundance of [Ozone co-treated with Soot]] which results in increased expression of EIF1AX mRNA (PMID 34911549)
- [Air Pollutants results in increased abundance of Ozone] which results in increased expression of EIF1AX mRNA (PMID 34911549)
- [Air Pollutants results in increased abundance of [Ozone co-treated with Soot]] which results in increased expression of EIF2B1 mRNA (PMID 34911549)
- [Air Pollutants results in increased abundance of [Ozone co-treated with Soot]] which results in increased expression of EIF4A1 mRNA (PMID 34911549)
- [Air Pollutants results in increased abundance of Ozone] which results in decreased expression of EIF4G3 mRNA (PMID 34911549)
- [Air Pollutants results in increased abundance of Ozone] which results in increased expression of EIF5A2 mRNA (PMID 34911549)
- [Air Pollutants results in increased abundance of [Ozone co-treated with Soot]] which results in decreased expression of ELAC1 mRNA (PMID 34911549)
- [Air Pollutants results in increased abundance of Ozone] which results in decreased expression of ELAVL3 mRNA (PMID 27106289)
- [Air Pollutants results in increased abundance of Ozone] which results in increased expression of ELAVL3 mRNA (PMID 27106289)
- [Air Pollutants results in increased abundance of Ozone] which results in decreased expression of ELK4 mRNA (PMID 34911549)
- [Air Pollutants results in increased abundance of [Ozone co-treated with Soot]] which results in decreased expression of ELMO1 mRNA (PMID 34911549)
- [Air Pollutants results in increased abundance of [Ozone co-treated with Soot]] which results in increased expression of ELN mRNA (PMID 34911549)
- [Air Pollutants results in increased abundance of Ozone] which results in increased expression of ELN mRNA (PMID 34911549)
- [Air Pollutants results in increased abundance of [Ozone co-treated with Soot]] which results in increased expression of ELOB mRNA (PMID 34911549)
- [Air Pollutants results in increased abundance of [Ozone co-treated with Soot]] which results in increased expression of ELOF1 mRNA (PMID 34911549)
- [Air Pollutants results in increased abundance of Ozone] which results in increased expression of ELOVL1 mRNA (PMID 34911549)
- [Air Pollutants results in increased abundance of [Ozone co-treated with Soot]] which results in increased expression of ELOVL7 mRNA (PMID 34911549)
- [Air Pollutants results in increased abundance of Ozone] which results in decreased expression of ELTD1 mRNA (PMID 27106289)
- [Air Pollutants results in increased abundance of [Ozone co-treated with Soot]] which results in increased expression of EMC8 mRNA (PMID 34911549)
- [Air Pollutants results in increased abundance of [Ozone co-treated with Soot]] which results in decreased expression of EMCN mRNA (PMID 34911549)
- [Air Pollutants results in increased abundance of Ozone] which results in decreased expression of EMCN mRNA (PMID 34911549)
- [Air Pollutants results in increased abundance of [Ozone co-treated with Soot]] which results in increased expression of EME1 mRNA (PMID 34911549)
- [Air Pollutants results in increased abundance of Ozone] which results in increased expression of EME1 mRNA (PMID 34911549)
- [Air Pollutants results in increased abundance of [Ozone co-treated with Soot]] which results in decreased expression of EMID1 mRNA (PMID 34911549)
- [Air Pollutants results in increased abundance of Ozone] which results in increased expression of EMILIN1 mRNA (PMID 34911549)
- [Air Pollutants results in increased abundance of Ozone] which results in decreased expression of EML1 mRNA (PMID 34911549)
- [Air Pollutants results in increased abundance of [Ozone co-treated with Soot]] which results in decreased expression of EML3 mRNA (PMID 34911549)
- [Air Pollutants results in increased abundance of [Ozone co-treated with Soot]] which results in decreased expression of EML6 mRNA (PMID 34911549)
- [Air Pollutants results in increased abundance of Ozone] which results in increased expression of ENC1 mRNA (PMID 27106289)
- [Air Pollutants results in increased abundance of [Ozone co-treated with Soot]] which results in decreased expression of ENDOG mRNA (PMID 34911549)
- [Air Pollutants results in increased abundance of Ozone] which results in decreased expression of ENDOG mRNA (PMID 34911549)
- [Air Pollutants results in increased abundance of [Ozone co-treated with Soot]] which results in decreased expression of ENDOU mRNA (PMID 34911549)
- [Air Pollutants results in increased abundance of Ozone] which results in decreased expression of ENDOU mRNA (PMID 34911549)
- [Air Pollutants results in increased abundance of [Ozone co-treated with Soot]] which results in decreased expression of ENG mRNA (PMID 34911549)
- [Air Pollutants results in increased abundance of Ozone] which results in decreased expression of ENG mRNA (PMID 34911549)
- [Air Pollutants results in increased abundance of [Ozone co-treated with Soot]] which results in decreased expression of ENHO mRNA (PMID 34911549)
- [Air Pollutants results in increased abundance of Ozone] which results in decreased expression of ENHO mRNA (PMID 34911549)
- [Air Pollutants results in increased abundance of [Ozone co-treated with Soot]] which results in increased expression of ENKD1 mRNA (PMID 34911549)
